Relations of Homo sapiens TMEM150A in Comparative Toxicogenomics Database, through Pathway Commons

TMEM150A is affected by Resveratrol [PMID 23557933]; acrylamide [PMID 28959563, 32763439]; aflatoxin B1 [PMID 27153756]; cisplatin [PMID 27392435]; copper(II) sulfate [PMID 19549813]; coumestrol [PMID 19167446]; cyclosporin A [PMID 20106945, 25562108, 27989131]; methylmercury chloride [PMID 28001369]; paracetamol [PMID 17585979, 22230336, 26690555]; silicon dioxide [PMID 25895662]; valproic acid [PMID 17292431, 25979313, 29154799].